Reaction: beta-D-galactose (MNXM112) + a non galactosylated galactose acceptor (MNXM96280) = Galactosylated-Galactose-Acceptors (MNXM521771) + H2O (WATER)
Not balanced or not checked.
Compounds:
- beta-D-galactose (MNXM112; chebi:27667), C6H12O6, charge 0, SMILES OC[C@H]1O[C@@H](O)[C@H](O)[C@@H](O)[C@H]1O
- a non galactosylated galactose acceptor (MNXM96280; metacycM:Non-Galactosylated-Galactose-Acceptors), H4O*, charge 0, SMILES [H]O[*]([H])([H])[H]
- Galactosylated-Galactose-Acceptors (MNXM521771; seedM:cpd27141), C6H11O6*, charge 0, SMILES [*]O[C@@H]1O[C@H](CO)[C@H](O)[C@H](O)[C@H]1O
- H2O (WATER; mnx:WATER), H2O, charge 0, SMILES [H]O[H]

The same reaction in each source database:
- ModelSEED: H2O + Galactosylated-Galactose-Acceptors = beta D-Galactose + Non-Galactosylated-Galactose-Acceptors

Names: beta-galactosidase; 3.2.1.23-RXN.c; S 2107; beta-D-galactanase; beta-D-galactoside galactohydrolase; beta-D-lactosidase; beta-lactosidase; hydrolact; lactase (ambiguous); lactozym; maxilact; oryzatym; sumiklat; trilactase; 3.2.1.23-RXN.e
EC numbers: 3.2.1.23 (beta-galactosidase)
Source identifiers: ModelSEED rxn17950, ModelSEED rxn37971
MetaNetX MNXR174348
